ECHDC2: innate immunity interactions
Curated in InnateDB. Organism: Homo sapiens.

- APP physically associates with ECHDC2 (physical association). protein array, PMID 21832049